The Pore-forming Haemolysin E (HlyE) Family (TC 1.C.10)
=======================================================

Transporter Classification Database family. Class 1: Channels/Pores; subclass 1.C: Pore-Forming Toxins (Proteins and Peptides).

The HlyE family consists of a single protein, HlyE, and its close orthologues from species of Escherichia, Shigella and Salmonella. The E. coli protein is a functionally well characterized, pore-forming chromosomally-encoded haemolysin also called ClyA (cytolysin A), Hpr, and silent haemolysin, SheA. It consists of 303 aas (34 kDa). Its transcription is positively controlled by SlyA, a regulator found in several enteric bacteria. HlyE forms stable, moderately cation-selective transmembrane pores with a diameter of 2.5-3.0 nm in lipid bilayers. The protein binds cholesterol, and pore formation in a membrane is stimulated if the membrane contains cholesterol. It forms oligomeric assemblies in the membrane (Wai et al., 2003). Common and divergent structural and functional traits that distinguish the various ClyA family PFTs have been reviewed (Bräuning and Groll 2018). ClyA, an alpha toxin with its inserted wedge shaped bundle of inserted alpha helices, induces asymmetry across the membrane leaflets in comparison with alpha hemolysin (αHL), a beta toxin (Varadarajan et al. 2020).

The crystal structure of soluble E. coli HlyE has been solved to 2.0 Å resolution, and visualization of the lipid-associated form of the toxin at low resolution has been achieved by electron microscopy. The structure is different from other toxins, exhibiting an elaborate helical bundle some 100 Å long. It oligomerizes in the presence of lipid transmembrane to form predominantly octameric or dodecameric pores (Tzokov et al., 2006; Ludwig et al., 2010). The complexes are conformationally variable. The pores are longer than expected from the dimensions of the soluble protein suggesting that conformational changes occur on pore formation (Tzokov et al., 2006). HlyE protomers retain an α-helical structure when oligomerized to form a pore consisting of parallel HlyE protomers (Hunt et al., 2008).

The HlyE cytotoxin has recently been shown to be exported from the bacterium and assembled in vesicles derived from the outer membrane of E. coli (Wai et al., 2003). It forms oligomeric pore assemblies in the outer membrane, and the toxic activity of this outer membrane assembled toxin towards animal cells proved to be higher than that of the purified protein. Thus, outer bacterial membrane vesicles contribute to the activation and delivery of toxins (Wai et al., 2003).

The soluble monomer of ClyA must undergo large conformational changes to form the transmembrane pore. Mueller et al., 2009 reported the 3.3 A crystal structure of the 400 kDa dodecameric transmembrane pore formed by ClyA (HlyE). The tertiary structure of ClyA protomers in the pore is substantially different from that in the soluble monomer. The conversion involves more than half of all residues. It results in large rearrangements, up to 140 A, of parts of the monomer, reorganization of the hydrophobic core, and transitions of beta-sheets and loop regions to alpha-helices. The large extent of interdependent conformational changes indicates a sequential mechanism for membrane insertion and pore formation.

ClyA, an α-pore forming toxin from pathogenic Escherichia coli (E. coli) and Salmonella enterica, assembles into an oligomeric structure in solution in the absence of either bilayer membranes or detergents at physiological temperature (Fahie et al. 2013). These oligomers can rearrange to create transmembrane pores when in contact with detergents or biological membranes. Intrinsic fluorescence measurements revealed that oligomers adopted an intermediate state found during the transition between monomer and transmembrane pore, suggesting that the water-soluble oligomer represents a prepore intermediate state. Moreover, ClyA does not form transmembrane pores on E. coli lipid membranes. Because ClyA is delivered to the target host cell in an oligomeric conformation within outer membrane vesicles (OMVs), ClyA apparently forms a prepore oligomeric structure independently of the lipid membrane within the OMV, a non-classical pathway to attack eukaryotic host cells (Fahie et al. 2013).

The ClyA monomer possesses an α-helical bundle with a β-sheet subdomain (the beta-tongue) previously believed to be critical for pore assembly and/or insertion. Oligomerization of ClyA pores transforms the beta-tongue into a helix-turn-helix that embeds into the lipid bilayer. Fahie et al. 2018 showed that mutations of the β-tongue did not prevent oligomerization or transmembrane insertion, but substitution mutants yielded pores with decreased conductance while a deletion mutation resulted in pores that rapidly closed following membrane association. Our results suggest that the beta-tongue plays a structural role in stabilizing the open conformation of the transmembrane domain.

The generalized transport reaction catalyzed by HlyE is:

Small molecules (in) small molecules (out)